Organism: Bifidobacterium longum NCC2705
Source: RegPrecise 3
Regulator type: Transcription factor
Size: 1 genes in 1 operons
Method: comparative genomics reconstruction; positions are relative to the first gene's start codon

Regulated operons:
Operon bglX2
  Site: AACTACCAATTGGTAATT at -56 (score 7)
  bglX2 (BL1757): Beta-glucosidase (EC 3.2.1.21)

Regulon: BgrT2 regulon
Biological process: Beta-glucosides utilization
Regulator family: TetR
Regulator locus tag: BL1756
Regulog: BgrT2 - Bifidobacteriaceae
